MNXR163800: 3beta-hydroxysteroid-4alpha-carboxylate:NAD+ 3-oxidoreductase (decarboxylating)

Reaction: NADH (MNXM10) + CO2 (MNXM13) + H(+) (MNXM1) + 3-Oxosteroid (MNXM734940) = 3beta-Hydroxysteroid-4alpha-carboxylate (MNXM814744) + NAD(+) (MNXM8)
Mass and charge balanced.
Compounds:
- NADH (MNXM10; chebi:57945), C21H27N7O14P2, charge -2, SMILES NC(=O)C1=CN([C@@H]2O[C@H](COP(=O)([O-])OP(=O)([O-])OC[C@H]3O[C@@H](N4C=NC5=C4N=CN=C5N)[C@H](O)[C@@H]3O)[C@@H](O)[C@H]2O)C=CC1
- CO2 (MNXM13; chebi:16526), CO2, charge 0, SMILES O=C=O
- H(+) (MNXM1; mnx:PROTON), H, charge 1, SMILES [H+]
- 3-Oxosteroid (MNXM734940; keggC:C01876), C19H30O, charge 0, SMILES CC12CCCC1C1CCC3CC(=O)CCC3(C)C1CC2
- 3beta-Hydroxysteroid-4alpha-carboxylate (MNXM814744; keggC:C22111), C20H32O3, charge 0, SMILES CC12CCCC1C1CCC3[C@H](C(=O)O)[C@@H](O)CCC3(C)C1CC2
- NAD(+) (MNXM8; chebi:57540), C21H26N7O14P2, charge -1, SMILES NC(=O)C1=CC=C[N+]([C@@H]2O[C@H](COP(=O)([O-])OP(=O)([O-])OC[C@H]3O[C@@H](N4C=NC5=C4N=CN=C5N)[C@H](O)[C@@H]3O)[C@@H](O)[C@H]2O)=C1
EC numbers: 1.1.1.170 (3beta-hydroxysteroid-4alpha-carboxylate 3-dehydrogenase (decarboxylating)); 1.1.1.418 (plant 3beta-hydroxysteroid-4alpha-carboxylate 3-dehydrogenase (decarboxylating))

The same reaction in each source database:
- KEGG R12366 (3beta-hydroxysteroid-4alpha-carboxylate:NAD+ 3-oxidoreductase (decarboxylating)): 3beta-Hydroxysteroid-4alpha-carboxylate + NAD+ <=> 3-Oxosteroid + NADH + CO2 + H+
